EC 7.1.2.2: H+-transporting two-sector ATPase (BRENDA) (part 3 of 8)
Reaction: ATP + H2O + 4 H+[side 1] = ADP + phosphate + 4 H+[side 2]

Motz, C.; Hornung, T.; Kersten, M.; McLachlin, D.T.; Dunn, S.D.; Wise, J.G.; Vogel, P.D. The subunit b dimer of the FOF1-ATP synthase: interaction with F1-ATPase as deduced by site-specific spin-labeling (2004), J. Biol. Chem., 279, 49074-49081.
Organisms: Escherichia coli, Escherichia coli SWM1
Protein: and strain JM109 [Escherichia coli, Escherichia coli SWM1]
Substrates and products: ATP + H2O + H+/in -> ADP + phosphate + H+/out [Escherichia coli, Escherichia coli SWM1]
Variants: single cysteine mutations of subunit b expressed from Escherichia coli strain JM109 [Escherichia coli]
Purification: single cysteine mutations of subunit b [Escherichia coli]
Application: site-specific spin-labeling of single cysteine mutations within mutant of subunit b of the ATP-synthase and employed electron spin resonance indicate tight binding interaction between b2 and F1, different binding interactions of b to F1 in the presence or absence of sigma, b preperations spin-labeled between amino acid position 101 and 114 are indicative of either two populations of b subunits with different packing interactions or to helical bending within this region [Escherichia coli]
Names used: F0F1-ATP synthase [Escherichia coli]

Stocker, A.; Keis, S.; Cook, G.M.; Dimroth, P. Purification, crystallization, and properties of F1-ATPase complexes from the thermoalkaliphilic Bacillus sp. strain TA2.A1 (2005), J. Struct. Biol., 152, 140-145.
Organisms: Bacillus sp. (in: Bacteria), Bacillus sp. (in: Bacteria) TA2.A1
Substrates and products: ATP + H2O + H+/in -> ADP + phosphate + H+/out [Bacillus sp. (in: Bacteria), Bacillus sp. (in: Bacteria) TA2.A1]
Activators (+): Lauryldimethylamine oxide (stimulates ATP hydrolysis activity of F1-wt or F1 deltasigma 30-45fold, respectively) [Bacillus sp. (in: Bacteria)]
KM: 0.48 mM for ATP (F1-wt) [Bacillus sp. (in: Bacteria)]; 0.7 mM for ATP (F1 deltasigma) [Bacillus sp. (in: Bacteria)]
Subunits: four bands alpha, beta, gamma and epsilon in F1 deltasigma with identical molecular mass values as those in the native enzyme, SDS-PAGE [Bacillus sp. (in: Bacteria)]
Crystal structure: complex F1 deltasigma by micro-batch sreening, to 3.1 A resolution, no crystals obtained with complex F1-wt [Bacillus sp. (in: Bacteria)]
Cloning: F1 moiety from the atp operon into vector pTrc99A, overexpressed in Escherichia coli RNE41 in the two variant complexes F1-wt and F1 deltasigma [Bacillus sp. (in: Bacteria)]
Purification: complexes F1-wt and F1 deltasigma, purified in high yield and purity by high affinity chromatography, anionic exchange chromatography and GPC [Bacillus sp. (in: Bacteria)]
Names used: F1-ATPase [Bacillus sp. (in: Bacteria)]

Bowler, M.W.; Montgomery, M.G.; Leslie, A.G.; Walker, J.E. How azide inhibits ATP hydrolysis by the F-ATPases (2006), Proc. Natl. Acad. Sci. USA, 103, 8646-8649.
Organisms: Bos taurus
Inhibitors (-): azide (interacts with the beta-phosphate of ADP and with residues in the ADP-binding catalytic subunit, occupying a position between the catalytically essential amino acids beta-Lys-162 in the P loop and the arginine finger residue alpha-Arg-373, tightens the binding of the side chains to the nucleotide, enhancing its affinity and thereby stabilizing the state with bound ADP); BeF3-
Localisation: mitochondrion
Crystal structure: to 1.95 A resolution, crystals grown in the presence of ADP, 5'-adenylyl-imidodiphosphate and azide in microdialysis buttons, diffraction properties of crystals improved by controlled dehydration
Names used: F1-ATPase

Mueller, D.M.; Puri, N.; Kabaleeswaran, V.; Terry, C.; Leslie, A.G.; Walker, J.E. Ni-chelate-affinity purification and crystallization of the yeast mitochondrial F1-ATPase (2004), Protein Expr. Purif., 37, 479-485.
Organisms: Saccharomyces cerevisiae, Saccharomyces cerevisiae DK8
Substrates and products: ATP + H2O + H+/in <=> ADP + phosphate + H+/out [Saccharomyces cerevisiae, Saccharomyces cerevisiae DK8]
Localisation: mitochondrion [Saccharomyces cerevisiae]
Subunits: subunits alpha, beta, gamma, delta and sigma of the purified chimeric enzyme, with the stoichiometry of 3:3:1:1:1, SDS-PAGE [Saccharomyces cerevisiae]
Storage: 4°C, overnight [Saccharomyces cerevisiae]
Crystal structure: by sitting drop method at 23°C, to better than 2.8 A resolution [Saccharomyces cerevisiae]
Cloning: ATPase genetically modified to include a His6 Ni affinity tag on the amino end of the mature beta-subunit, imported into mitochondrion, expression of the the purified chimeric enzyme in Escherichia coli DMY301 [Saccharomyces cerevisiae]
Purification: by Ni-chelate affinity chromatography and gel filtration [Saccharomyces cerevisiae]
Application: simple and inexpensive method to grow yeast to high density and purify the mitochondrial F1-ATPase quickly and efficiently [Saccharomyces cerevisiae]
Names used: F1-ATPase [Saccharomyces cerevisiae]

Hawthorne, C.A.; Brusilow, W.S. Sequence of the genes for the beta and epsilon subunits of the ATP synthase of Bacillus megaterium QM B1551 (1988), Biochem. Biophys. Res. Commun., 151, 926-931.
Organisms: Priestia megaterium, Priestia megaterium QM B1551
Subunits: x * 51305, beta subunit, plus x * 14722, epsilon subunit, calculated, plus x * alpha and gamma subunits [Priestia megaterium]
Molecular weight: 14722 Da (x * 51305, beta subunit, plus x * 14722, epsilon subunit, calculated, plus x * alpha and gamma subunits) [Priestia megaterium]; 51305 Da (x * 51305, beta subunit, plus x * 14722, epsilon subunit, calculated, plus x * alpha and gamma subunits) [Priestia megaterium]
Cloning: beta and epsilon subunits [Priestia megaterium]

Denda, K.; Konishi, J.; Oshima, T.; Date, T.; Yoshida, M. Molecular cloning of the beta-subunit of a possible non-F0F1 type ATP synthase from the acidothermophilic archaebacterium, Sulfolobus acidocaldarius (1988), J. Biol. Chem., 263, 17251-17254.
Organisms: Sulfolobus acidocaldarius
Protein: beta subunit
Natural substrates and products: ATP + H2O + H+/in -> ADP + phosphate + H+/out
Localisation: membrane
Subunits: x * 51526, calculated for beta subunit; comparison of amino acid sequence with alpha subunit and with alpha and beta subunits of Escherichia coli F1-ATPase
Molecular weight: 51526 Da (x * 51526, calculated for beta subunit)
Cloning: genomic library construction, cloning of the gene encoding the beta-subunit of the enzyme, DNA and amino acid sequence determination and analysis, sequence comparisons to the alpha-subunit sequence, and other F1-ATPase alpha-and beta-subunits, overview
Names used: membrane-associated ATPase; Sul-ATPase beta

Denda, K.; Konishi, J.; Oshima, T.; Date, T.; Yoshida, M. The membrane-associated ATPase from Sulfolobus acidocaldarius is distantly related to F1-ATPase as assessed from the primary structure of its alpha-subunit (1988), J. Biol. Chem., 263, 6012-6015.
Organisms: Sulfolobus acidocaldarius, Sulfurisphaera tokodaii
Protein: atpA (Q971B7) (alpha subunit) [Sulfurisphaera tokodaii]
Natural substrates and products: ATP + H2O + H+/in -> ADP + phosphate + H+/out [Sulfolobus acidocaldarius]
Localisation: membrane [Sulfolobus acidocaldarius]
Subunits: x * 66009, calculated for alpha subunit [Sulfurisphaera tokodaii]; comparison of amino acid sequence with alpha and beta subunits of Escherichia coli Fl-ATPase. Protein shows cross-reactivity with yeast vacuolar H+-ATPase [Sulfurisphaera tokodaii]
Molecular weight: 66009 Da (x * 66009, calculated for alpha subunit) [Sulfurisphaera tokodaii]
Cloning: genomic library construction, cloning of the gene encoding the alpha-subunit of the enzyme, DNA and amino acid sequence determination and analysis, sequence comparisons to F1-ATPAses, overview [Sulfolobus acidocaldarius]
Names used: membrane-associated ATPase [Sulfolobus acidocaldarius]; Sul-ATPase [Sulfolobus acidocaldarius]

Bowler, M.W.; Montgomery, M.G.; Leslie, A.G.; Walker, J.E. Reproducible improvements in order and diffraction limit of crystals of bovine mitochondrial F(1)-ATPase by controlled dehydration (2006), Acta Crystallogr. Sect. D, 62, 991-995.
Organisms: Bos taurus
Natural substrates and products: ATP + H2O + H+/in => ADP + phosphate + H+/out (F1Fo-ATPase is a large membrane-bound multisubunit complex that catalyses the synthesis of ATP from ADP and phosphate using a transmembrane proton motive force generated by respiration or photosynthesis as a source of energy, ATP hydrolytic catalysis takes place in its hydrophilic F1 domain)
Substrates and products: ATP + H2O + H+/in -> ADP + phosphate + H+/out
Localisation: mitochondrial membrane
Crystal structure: orthorhombic crystals of F1-ATPase, grown during 4 weeks from 5 mg/ml protein solution mixed with an equal volume of crystallization solution containing 50 mM Tris-HCl, pH 8.0, 200 mM NaCl, 20 mM MgSO4, 0.02% w/v NaN3, 0.004% w/v PMSF, 1 mM ATP and 9-12% w/v PEG 6000 in D2O, are subjected to controlled dehydration resulting in a decrease in relative humidity surrounding the crystals to 90%, in reduced unit-cell volume by 22%, and significantly improved diffraction limit and mosaic spread of the crystals, X-ray diffraction and structure analysis at 1.8 A resolution, radiation damage limits the resolution of a complete data set to 1.95 A, overview
Names used: mitochondrial F(1)-ATPase

Feniouk, B.A.; Suzuki, T.; Yoshida, M. The role of subunit epsilon in the catalysis and regulation of FoF1-ATP synthase (2006), Biochim. Biophys. Acta, 1757, 326-338.
Organisms: Bacillus sp. (in: Bacteria), Bacillus sp. (in: Bacteria) PS3, Bos taurus, Escherichia coli, Thermus thermophilus
Natural substrates and products: ATP + H2O + H+/in -> ADP + phosphate + H+/out [Bos taurus]; ATP + H2O + H+/in -> ADP + phosphate + H+/out (FoF1-ATP synthase complex regulation, the conformation of subunits determines the reaction direction, overview) [Escherichia coli, Bacillus sp. (in: Bacteria), Bacillus sp. (in: Bacteria) PS3]; ATP + H2O + H+/in -> ADP + phosphate + H+/out (subunit F might be involved in intramolecular regulation of ATPase activity) [Thermus thermophilus]
Substrates and products: ATP + H2O + H+/in -> ADP + phosphate + H+/out [Thermus thermophilus]; ATP + H2O + H+/in -> ADP + phosphate + H+/out (subunit epsilon plays a role in intra-enzymatic energy transfer and is required for coupling of ATP synthesis and hydrolysis to proton pumping, the isolated F1 domain shows reduced ATPase activity compared to the complete enzyme complex F1Fo-ATP synthase involving intramolecular inhibition by the C-terminal subunit epsilon, the epsilon subunit is highly mobile and can interact with residues in subunits alpha, beta, and gamma, overview) [Escherichia coli, Bacillus sp. (in: Bacteria), Bacillus sp. (in: Bacteria) PS3]
Activators (+): subunit F might be involved in intramolecular regulation of ATPase activity [Thermus thermophilus]
Inhibitors (-): ADP [Bacillus sp. (in: Bacteria), Escherichia coli]; subunit F might be involved in intramolecular regulation of ATPase activity [Thermus thermophilus]; peptide IF1 (the inhibitory effect might be mediated through interaction of IF1 with the betaDELSEED sequence of the F1 domain of the mitochondrial enzyme, the alpha-helical IF1 N-terminus can penetrate into the alpha3beta3-hexamer between alpha and beta subunits, overview) [Bos taurus]; subunit epsilon (subunit epsilon is required for inhibitory activity on F1 ATPase activity, mechanism, subunit epsilon can extend its C-terminus further inside the alpha3beta3-hexamer up to the N-terminus of subunit gamma, which has an anisotropic effect and enhances ATP hydrolysis inhibition to about 80% without affecting ATP synthesis, the C-terminal alpha-helix residues DELSDED are involved in inhibition, overview) [Bacillus sp. (in: Bacteria)]; subunit epsilon (subunit epsilon is required for inhibitory activity on F1 ATPase activity, the C-terminal alpha-helix residues DELSEED are involved in inhibition, mechanism, overview) [Escherichia coli]
Localisation: membrane [Escherichia coli, Bacillus sp. (in: Bacteria)]; mitochondrion [Bos taurus]
Variants: deletion of 8-20 amino acid residues from the N-terminus of subunit gamma leads to decreased inhibitory effect of subunit epsilon, subunit gamma adopts a different conformation in a mutant lacking subunit epsilon and showing loss of activity, mutation of the acidic residues in the betaDELSEED motif to alanines leads to highly decreased inhibitory activity of subunit epsilon on ATPase activity, while exchange of DELSEED to DCLSEED increases ATPase activity, overview [Escherichia coli]; subunit beta adopts a different conformation during ATP synthesis in a mutant lacking the C-terminal domain of subunit epsilon, mutation of subunit epsilon C-terminal alpha-helix residues DELSDED leads to highly decreased inhibitory activity of subunit epsilon on ATPase activity, overview [Bacillus sp. (in: Bacteria)]
Subunits: structure and location in the ATP synthase of subunit epsilon, sequence comparisons, the N-terminal beta-sandwich of the subunit epsilon is critically important for binding of F1 to Fo, the epsilon subunit is highly mobile and can interact with residues in subunits alpha, beta, and gamma, overview [Escherichia coli]; structure and location in the ATP synthase of subunit epsilon, sequence comparisons, the subunit epsilon is critically important for binding of F1 to Fo, the epsilon subunit is highly mobile and can interact with residues in subunits alpha, beta, and gamma, overview [Bacillus sp. (in: Bacteria)]
Names used: ATPase [Escherichia coli, Bos taurus, Bacillus sp. (in: Bacteria)]; FoF1-ATP synthase [Escherichia coli, Bos taurus, Bacillus sp. (in: Bacteria)]; V-type ATPase/synthase [Thermus thermophilus]; V-type H+-ATPase [Thermus thermophilus]

Langemeyer, L.; Engelbrecht, S. Essential arginine in subunit a and aspartate in subunit c of FoF1 ATP synthase. Effect of repositioning within helix 4 of subunit a and helix 2 of subunit c (2007), Biochim. Biophys. Acta, 1767, 998-1005.
Organisms: Escherichia coli
Natural substrates and products: ATP + H2O + H+/in -> ADP + phosphate + H+/out (the enzyme complex can pump protons in the reverse direction driven by ATP hydrolysis generating a ion-motive force, the F1 domain, comprising subunits alpha3beta3gammadeltaepsilon and possessing the nucleotide binding site, is responsible for the ATP hydrolysis upon detachment from the Fo domain)
Substrates and products: ATP + H2O + H+/in -> ADP + phosphate + H+/out
Metals and ions: Mg2+
Activators (+): Lauryldimethylamine oxide (LDAO, stimulates F1-ATPase)
Inhibitors (-): Dicyclohexylcarbodiimide (DCCD)
Localisation: membrane (bound)
Variants: aR210A/aN214R (site-directed mutagenesis, the subunit a mutant supports proton conduction onyl through EF1-depleted EFo, but not in EfoEF1, nor ATP-driven proton pumping); cD61N/cM65D (site-directed mutagenesis, the subunit c mutant grows on succinate, retains the ability to synthesize ATP, and supports passive proton conduction, but not ATP hydrolysis-driven proton pumping, overview)
Cloning: expression of wild-type and mutant enzymes complex in strain DK8
Names used: F1-ATPase; FoF1 ATP synthase

Suhai, T.; Dencher, N.; Poetsch, A.; Seelert, H. Remarkable stability of the proton translocating F1Fo-ATP synthase from the thermophilic cyanobacterium Thermosynechococcus elongatus BP-1 (2008), Biochim. Biophys. Acta, 1778, 1131-1140.
Organisms: Thermosynechococcus vestitus
Inhibitors (-): Dicyclohexylcarbodiimide
Localisation: thylakoid membrane
Subunits: x * 54271, alpha-subunit, mass spectrometry, x * 51795, beta-subunit, mass spectrometry, x * 35013, gamma-subunit, mass sepctrometry, x * 20621, delta-subunit, mass spectrometry, x * 19617, b-subunit, mass spectrometry, x * 15457, b'-subunit, mass spectrometry, x * 14741, epsilon-subunit, mass spectrometry
Molecular weight: 14741 Da (x * 54271, alpha-subunit, mass spectrometry, x * 51795, beta-subunit, mass spectrometry, x * 35013, gamma-subunit, mass sepctrometry, x * 20621, delta-subunit, mass spectrometry, x * 19617, b-subunit, mass spectrometry, x * 15457, b-subunit, mass spectrometry, x * 14741, epsilon-subunit, mass spectrometry); 15457 Da (x * 54271, alpha-subunit, mass spectrometry, x * 51795, beta-subunit, mass spectrometry, x * 35013, gamma-subunit, mass sepctrometry, x * 20621, delta-subunit, mass spectrometry, x * 19617, b-subunit, mass spectrometry, x * 15457, b-subunit, mass spectrometry, x * 14741, epsilon-subunit, mass spectrometry); 19617 Da (x * 54271, alpha-subunit, mass spectrometry, x * 51795, beta-subunit, mass spectrometry, x * 35013, gamma-subunit, mass sepctrometry, x * 20621, delta-subunit, mass spectrometry, x * 19617, b-subunit, mass spectrometry, x * 15457, b-subunit, mass spectrometry, x * 14741, epsilon-subunit, mass spectrometry); 20621 Da (x * 54271, alpha-subunit, mass spectrometry, x * 51795, beta-subunit, mass spectrometry, x * 35013, gamma-subunit, mass sepctrometry, x * 20621, delta-subunit, mass spectrometry, x * 19617, b-subunit, mass spectrometry, x * 15457, b-subunit, mass spectrometry, x * 14741, epsilon-subunit, mass spectrometry); 35013 Da (x * 54271, alpha-subunit, mass spectrometry, x * 51795, beta-subunit, mass spectrometry, x * 35013, gamma-subunit, mass sepctrometry, x * 20621, delta-subunit, mass spectrometry, x * 19617, b-subunit, mass spectrometry, x * 15457, b-subunit, mass spectrometry, x * 14741, epsilon-subunit, mass spectrometry); 51795 Da (x * 54271, alpha-subunit, mass spectrometry, x * 51795, beta-subunit, mass spectrometry, x * 35013, gamma-subunit, mass sepctrometry, x * 20621, delta-subunit, mass spectrometry, x * 19617, b-subunit, mass spectrometry, x * 15457, b-subunit, mass spectrometry, x * 14741, epsilon-subunit, mass spectrometry); 54271 Da (x * 54271, alpha-subunit, mass spectrometry, x * 51795, beta-subunit, mass spectrometry, x * 35013, gamma-subunit, mass sepctrometry, x * 20621, delta-subunit, mass spectrometry, x * 19617, b-subunit, mass spectrometry, x * 15457, b-subunit, mass spectrometry, x * 14741, epsilon-subunit, mass spectrometry)
pI: 4.6-8.54 (enzyme complex subunits, theoretical values for mature proteins without transit peptides, overview)
Purification: native enzyme from thylakoid membranes by ammonium sulfate fractionation, dye-ligand affinity and anion exchange chromatography
Renaturation: purified native enzyme is reconstituted into liposomes
Names used: F1FO-ATP synthase

Champagne, E.; Martinez, L.O.; Collet, X.; Barbaras, R. Ecto-F1Fo ATP synthase/F1 ATPase: metabolic and immunologic functions (2006), Curr. Opin. Lipidol., 17, 279-284.
Organisms: Bos taurus, Homo sapiens
Reaction and mechanism: ATP + H2O + 4 H+[side 1] = ADP + phosphate + 4 H+[side 2] (catalytic mechanism of the enzyme complex) [Homo sapiens, Bos taurus]
Natural substrates and products: ATP + H2O + H+/in -> ADP + phosphate + H+/out (the F1 domain of the F1Fo-ATP synthase complex catalyzes hydrolysis of ATP to ADP, when isolated from the Fo domain or in conditions where the proton gradient is absent or inverted, e.g. hypoxia, promoting a spontaneous reverse rotation of the gamma-subunit which may drive a reverse proton flux) [Bos taurus]; ATP + H2O + H+/in -> ADP + phosphate + H+/out (the F1 domain of the F1Fo-ATP synthase complex catalyzes hydrolysis of ATP to ADP, when isolated from the Fo domain or in conditions where the proton gradient isabsent or inverted, e.g. hypoxia, promoting a spontaneous reverse rotation of the gamma-subunit which may drive a reverse proton flux) [Homo sapiens]; the F1Fo-ATP synthase acts as cell surface receptor for unrelated ligands, it binds angiostatin on endothelial cell surface, regulates ATP surface levels, and modulates endothelial cell proliferation and differentiation, in addition the enzyme complexes enterostatin on brain cells, or apolipoprotein A-I on hepatocytes mediating HDL internalization and playing a regulatory role in lipoprotein metabolism, mechanism, physiological functions, F1-ATPase acts as a natural target for innate cytotoxicity by killer cell and lymphokine-activated killer cells toards certain tumor cells, overview [Homo sapiens]; the F1Fo-ATP synthase acts as cell surface receptor for unrelated ligands, it binds angiostatin on endothelial cell surface, regulates ATP surface levels, and modulates endothelial cell proliferation and differentiation, in addition the enzyme complexes enterostatin on brain cells, or apolipoprotein A-I on hepatocytes mediating HDL internalization and playing a regulatory role in lipoprotein metabolism, mechanism, physiological functions, F1-ATPase acts as a natural target for innate cytotoxicity by killer cell and lymphokine-activated killer cells toards certain tumor cells, the bovine F1-ATPase specifically activates Vgamma9Vdelta2 T-cell clones, overview [Bos taurus]
Inhibitors (-): peptide IF1 (a natural inhibitor of the F1-ATPase, which binds at acidic pH, at cell surfaces) [Bos taurus, Homo sapiens]
Localisation: cell surface [Homo sapiens, Bos taurus]; lipid raft (detergent-resistant membrane microdomains enriched in cholesterol and sphingolipid, association with F1-ATPase, overview) [Homo sapiens, Bos taurus]; mitochondrial inner membrane [Homo sapiens, Bos taurus]; plasma membrane [Homo sapiens, Bos taurus]
Source tissue: brain [Homo sapiens, Bos taurus]; carcinoma cell [Homo sapiens, Bos taurus]; HUVEC cell [Homo sapiens]; insulinoma cell [Homo sapiens, Bos taurus]; JURKAT cell [Homo sapiens]; macrophage [Homo sapiens, Bos taurus]; monocyte [Homo sapiens, Bos taurus]
Subunits: the gamma-subunit of the enzyme complex rotates and turns into the F1 domain, when protons cross the membrane, generating conformation changes in the alpha- and beta-chains, which are responsible for catalysis of ATP synthesis from ADP and phosphate, a reserve gamma-subunit rotation reverses the proton flux and promotes ATP hydrolysis, subunit structure of the F1Fo-ATP synthase complex, overview [Homo sapiens, Bos taurus]
Names used: Ecto-F1Fo ATP synthase/F1 ATPase [Homo sapiens, Bos taurus]; F1-ATPase [Homo sapiens, Bos taurus]

Popova, O.V.; Golldack, D. In the halotolerant Lobularia maritima (Brassicaceae) salt adaptation correlates with activation of the vacuolar H(+)-ATPase and the vacuolar Na+/H+ antiporter (2007), J. Plant Physiol., 164, 1278-1288.
Organisms: Lobularia maritima
Natural substrates and products: ATP + H2O + H+/in -> ADP + phosphate + H+/out; the enzyme is involved in regulation of tolerance to salt stress, it energizes the the Na+/H+ antiporter NHX by ATP hydrolysis, mechanism modelling, overview
Metals and ions: Mg2+
Activators (+): salt stress stimulates the expression of VHA subunit E and of the Na+/H+ antiporter NHX
Localisation: tonoplast; vacuole
Source tissue: leaf; root; shoot
Cloning: subunit E, DNA and amino acid sequence determination and anaylsis, phylogenetic analysis, expession analysis under salt stress, overview
Names used: V-ATPase; vacuolar H(+)-ATPase; VHA

Zhao Fengyu, Z.F.; Wang Zengla, W.Z.; Zhang Qua, Z.Q.; Zhao Yanxi, Z.Y.; Zhang Hu, Z.H. Analysis of the physiological mechanism of salt-tolerant transgenic rice carrying a vacuolar Na+/H + antiporter gene from Suaeda salsa (2006), J. Plant Res., 119, 95-104.
Organisms: Oryza sativa
Protein: a salt-sensitive cultivar Zhonghua No. 11
Natural substrates and products: ATP + H2O + H+/in -> ADP + phosphate + H+/out; transgenic expression of the Na+/H+ antiporter SsNHX1 from in rice leads to increased V-ATPase activitx and increased salt tolerance in the trangenic plants, SsNHX1 activity is mainly energized by the rice V-ATPase activity, regulation and coordination of gained salt tolerance involves the V-ATPase, , overview
Activators (+): transgenic expression of the vacuolar Na+/H+ antiporter SsNHX1 from Suaeda salsa in rice leads to increased V-ATPase activity and increased salt tolerance in the transgenic plants, overview
Localisation: tonoplast
Source tissue: leaf; root
Temperature optimum: 37 °C (assay at)
Names used: tonoplast H+-ATPase; V-ATPase

Hunke, C.; Chen, W.J.; Schaefer, H.J.; Grueber, G. Cloning, purification, and nucleotide-binding traits of the catalytic subunit A of the V1VO ATPase from Aedes albopictus (2007), Protein Expr. Purif., 53, 378-383.
Organisms: Aedes albopictus
Protein: Asian tiger mosquito
Natural substrates and products: ATP + H2O + H+/in -> ADP + phosphate + H+/out
Substrates and products: ATP + H2O + H+/in -> ADP + phosphate + H+/out (ADP-analogue ADP-ATTO-647N bind slightly weaker to subunit A than the ATP-analogue ATP-ATTO-647N, binding of different nucleotides cause different secondary structural alterations in this subunit)
Metals and ions: Mg2+ (activates)
Subunits: x * 62800, recombinant His3-tagged subunit A of V1VO ATPase, SDS-PAGE; secondary structure analysis by circular dichroism spectroscopy shows that subunit A of V1VO ATPase comprises 43% alpha-helix, 25% beta-sheet and 40% random coil content
Molecular weight: 62800 Da (x * 62800, recombinant His3-tagged subunit A of V1VO ATPase, SDS-PAGE)
Cloning: expression of the soluble His3-tagged V1VO ATPase subunit A of in Escherichia coli
Purification: recombinant soluble His3-tagged V1VO ATPase subunit A from Escherichia coli by immobilized metal affinity and ion exchange chromatography to homogeneity
Names used: V1VO ATPase

Radojkovic, C.; Genoux, A.; Pons, V.; Combes, G.; de Jonge, H.; Champagne, E.; Rolland, C.; Perret, B.; Collet, X.; Terce, F.; Martinez, L.O. Stimulation of cell surface F1-ATPase activity by apolipoprotein A-I inhibits endothelial cell apoptosis and promotes proliferation (2009), Arterioscler. Thromb. Vasc. Biol., 29, 1125-1130.
Organisms: Homo sapiens
Natural substrates and products: ATP + H2O + H+/in -> ADP + phosphate + H+/out; the cell surface F1-ATPase pathway may contribute to the antiapoptotic and proliferative effects mediated by apoA-I and HDLs on endothelial cells. The antiapoptotic and proliferative effects of apoA-I on HUVECs are totally blocked by the F1-ATPase ligands IF1-H49K, angiostatin and anti-F1-ATPase antibody, independently of the scavenger receptor SR-BI and ABCA1, overview
Cofactors: ATP
Activators (+): apoA-I (the enzyme binds apoA-I which activates the ATPase activity. The antiapoptotic and proliferative effects of apoA-I on HUVECs are totally blocked by the F1-ATPase ligands IF1-H49K, angiostatin and anti-F1-ATPase antibody, independently of the scavenger receptor SR-BI and ABCA1)
Inhibitors (-): IF1 protein (the ability of IF1 to inhibit F1-ATPase activity depends on pH with a better efficiency at pH below 6.5); IF1-H49K protein (the F1-ATpase specific inhibitor inhibits the ATPase activity, the IF1 mutant shows inhibitory activity at neutral pH)
Localisation: cell surface; membrane
Source tissue: umbilical vein endothelial cell
Names used: F1-ATPase

Zanotti, F.; Gnoni, A.; Mangiullo, R.; Papa, S. Effect of the ATPase inhibitor protein IF1 on H+ translocation in the mitochondrial ATP synthase complex (2009), Biochem. Biophys. Res. Commun., 384, 43-48.
Organisms: Bos taurus
Natural substrates and products: ATP + H2O + H+/in -> ADP + phosphate + H+/out (the H+ FoF1-ATP synthase complex of coupling membranes converts the proton-motive force into rotatory mechanical energy to drive ATP synthesis, the IF1 component of the mitochondrial complex is a basic 10 kDa protein, which inhibits the FoF1-ATP hydrolase activity)
Substrates and products: ATP + H2O + H+/in -> ADP + phosphate + H+/out
Cofactors: ATP
Metals and ions: Mg2+
Inhibitors (-): 42-58 IF1 synthetic peptide (inhibits both H+ uptake and H+ release of the enzyme complex); IF1 protein (the IF1 component of the mitochondrial complex is a basic 10 kDa protein, which inhibits the FoF1-ATP hydrolase activity, and both H+ uptake and H+ release. IF1, and in particular its central 42-58 segment, displays different inhibitory affinity for proton conduction from the F1 to the Fo side and in the opposite direction. Cross-linking of IF1 toF1-a/b subunits inhibits the ATP-driven H+ translocation but enhances H+ conduction in the reverse direction)
Ki: inhibition kinetics
IC50: 0.0001 mM for 42-58 IF1 synthetic peptide (inhibition of H+ uptake); 0.00047 mM for IF1 protein (inhibition of H+ uptake); 0.00197 mM for 42-58 IF1 synthetic peptide (inhibition of H+ release)
Specific activity: 3.05 µmol/min/mg (purified reconstituted enzyme complex, ATP hydrolysis, pH 8.0); 3.25 µmol/min/mg (purified reconstituted enzyme complex, ATP hydrolysis, pH 6.5)
Localisation: mitochondrial inner membrane (the F1 moiety of the complex protrudes at the inner side of the membrane, the Fo sector spans the membrane reaching the outer side)
Source tissue: heart
pH optimum: 6.5
pH range: 6.5-8
Purification: native H+ FoF1-ATP synthase complex from bovine heart mitochondria by detergent solubilization, ultracentrifugation, and ultrafiltration
Renaturation: purified native H+ FoF1-ATP synthase complex after purification
Names used: H+ FoF1-ATP synthase

Hayashi, K.; Sun-Wada, G.H.; Wada, Y.; Nakanishi-Matsui, M.; Futai, M. Defective assembly of a hybrid vacuolar H(+)-ATPase containing the mouse testis-specific E1 isoform and yeast subunits (2008), Biochim. Biophys. Acta, 1777, 1370-1377.
Organisms: Mus musculus, Saccharomyces cerevisiae
Localisation: vacuolar membrane [Mus musculus, Saccharomyces cerevisiae]
Source tissue: testis (E1 isozyme) [Mus musculus]
Variants: hybrid vacuolar H+-ATPase containing the mouse testis-specific E1 isoform and yeast subunits shows a defective assembly, reversible defect of the hybrid V-ATPase. Glucose depletion, known to dissociate V1 from Vo in yeast, has only a slight effect on the hybrid at acidic pH. The domain between Lys26 and Val83 of E1, which contains eight residues not conserved between E1 and E2, is responsible for the unique properties of the hybrid, while the E2 domain in E2/VMA4-2 chimera corresponding to between Lys26 and Val83 of E1 has no effect on the assembly of the V-ATPase. The mutant shows a temperature-sensitive defect [Mus musculus, Saccharomyces cerevisiae]
Subunits: multimer [Mus musculus, Saccharomyces cerevisiae]
Thermal stability: 30 °C (the recombinant hybrid enzyme Vo subunit a epitope is exposed to the corresponding antibody at 37 °C, but becomes inaccessible at 30 °C, showing apparent uncoupling between ATPase and proton transport) [Saccharomyces cerevisiae]; 30 °C (the recombinant hybrid enzyme Vo subunit a epitope is exposed to the corresponding antibody at 37°C, but becomes inaccessible at 30°C, showing apparent uncoupling between ATPase and proton transport) [Mus musculus]
Cloning: expression of a hybrid enzyme, formed by a mouse E1 isozyme and Saccharomyces cerevisiae subunits, in DELTAvma4 cells [Mus musculus]; expression of a hybrid enzyme, formed by a mouse E1 isozyme and yeast subunits, in DELTAvma4 cells [Saccharomyces cerevisiae]
Names used: V-ATPase [Mus musculus, Saccharomyces cerevisiae]; vacuolar H+-ATPase [Mus musculus, Saccharomyces cerevisiae]; vacuolar-type proton pumping ATPase [Mus musculus]

Joliot, P.; Joliot, A. Quantification of the electrochemical proton gradient and activation of ATP synthase in leaves (2008), Biochim. Biophys. Acta, 1777, 676-683.
Organisms: Spinacia oleracea
Natural substrates and products: membrane potential changes in dark-adapted leaves after short illumination impulses in dark times, electrochemical proton gradient is induced by a short light-pulse, life-time of the light-induced electrochemical proton gradient, detailed overview
Localisation: chloroplast; membrane
Source tissue: leaf (young)

Vermeer, L.S.; Reat, V.; Hemminga, M.A.; Milon, A. Structural properties of a peptide derived from H+-V-ATPase subunit a (2009), Biochim. Biophys. Acta, 1788, 1204-1212.
Organisms: Saccharomyces cerevisiae
Natural substrates and products: ATP + H2O + H+/in -> ADP + phosphate + H+/out
Cofactors: ATP
Localisation: vacuolar membrane (V-ATPase consists of a cytoplasmic domain V1 and a transmembrane domain V0. Both domains contain several subunits. The V0 transmembrane domain consists of subunits a, c, c', c'' and d)
Subunits: V-ATPase consists of a cytoplasmic domain V1 and a transmembrane domain V0. Both domains contain several subunits. The V0 transmembrane domain consists of subunits a, c, c', c'' and d. Proton translocation takes place at the interface of subunit a and the rotating c, c', and c'' subunits. NMR structure determination, 3D structure of a peptide derived from the putative transmembrane segment 7 of subunit a from H+-V-ATPase determined by solution state NMR in SDS solution. A stable helix is formed from L736 up to and including Q745, the lumenal half of the putative TM7. The helical region extends well beyond A738. The secondary structure of the peptide depends on the pH and the type of detergent used, overview
Names used: H+-V-ATPase; V-ATPase; vacuolar H+-ATPase